Signaling pathway network model: Panel (a) presents the biological network describing the mTOR pathway (based on Fig
A fully coupled space–time multiscale modeling framework for predicting tumor growth. Mohammad Mamunur Rahman, et al. Comput Methods Appl Mech Eng. 2017 Jun 15;320:261-286. PMC5693401, F3

The signaling pathway network model: Panel (a) presents the biological network describing the mTOR pathway (based on Fig. 1 in Polivka and Janku []), while Panel (b) presents a simplified model based on the assumptions outlined in Section 2.4. (For interpretation of the references to color in this figure legend, the reader is referred to the web version of this article.)

Automatic matches of the figure's words to Homo sapiens gene names (unchecked): MTOR, EGFR, PTEN, EIF4E
